Variant: STAG2 mutation
KEGG variant 10735v1, Homo sapiens
Type: Loss of function
Gene: STAG2  cohesin subunit SA-2 isoform b

[Variations]
- STAG2 mutations; OmimVar: 300826

[Networks]
- Chromosome cohesion and segregation (nt06512)

[Diseases]
- Holoprosencephaly (H00267)
- Mullegama-Klein-Martinez syndrome (H02582)

[References]
- Mullegama SV et al. De novo loss-of-function variants in STAG2 are associated with developmental delay, microcephaly, and congenital anomalies. Am J Med Genet A 173:1319-1327 (2017) doi:10.1002/ajmg.a.38207
- Kruszka P et al. Cohesin complex-associated holoprosencephaly. Brain 142:2631-2643 (2019) doi:10.1093/brain/awz210
